Organism: Homo sapiens
Source: UbiBrowser, known E3 ligase substrates

Substrates (3):
- DES (desmin): PMID 38283190
- MYL11 (myosin light chain 11): PMID 38283190
- TTN (titin): PMID 38283190

E3 family: RING
E3 ubiquitin ligase: TRIM54 (tripartite motif containing 54)
